# Centrosome;Mid piece;Principal piece
Organism: Homo sapiens
Source: HPA subcellular, additional location

Members (2):
CETN2, PSMB5